ERCC6L2 (Homo sapiens): relations recorded in Comparative Toxicogenomics Database
Gene-to-gene relations here were derived automatically, often by joining two papers through a shared chemical. They need not mean that one gene acts on the other.

ERCC6L2 has its expression controlled by NOG [PMID 27188386].
ERCC6L2 is affected by (-)-epigallocatechin 3-gallate [PMID 22079256]; Arsenic [PMID 25304211]; FR900359 [PMID 37730182]; Resveratrol [PMID 23557933]; aflatoxin B1 [PMID 27153756]; aristolochic acid A [PMID 33212167]; butanal [PMID 26079696]; cadmium atom [PMID 35301059]; caffeine [PMID 35688186]; cisplatin [PMID 27392435]; dorsomorphin [PMID 27188386]; geldanamycin [PMID 26705709]; methylmercury chloride [PMID 28001369]; pentanal [PMID 26079696]; potassium chromate [PMID 22079256]; temozolomide [PMID 31758290]; trichostatin A [PMID 26272509, 27188386, 28542535]; valproic acid [PMID 23179753, 26272509, 27188386, 28001369, 29154799].